Possible Homo sapiens genes, matched automatically to the figure's text: GCK, FAS, TGFB1, STAT3, DNMT1, AFP, SMC5, SMC6, CDK2, NDUFA13, CTNNB1, CTLA4, EGFR, HMGB1, HK2, TXNIP, TERT

Caption: Oncogenic mechanisms of HBV and HCV in hepatocellular carcinoma. a HBV infection causes chromosomal abnormalities, mitotic defects, and increased genetic mutations. b HBx activates glycolysis via the NF-κB/HK2 pathway, and excess lactic acid enhances HCC proliferation through the PI3K/AKT pathway. c HBV evades T cell responses by enhancing the expression of PD-L1 in HCC cells, and its related factors construct an inflammatory microenvironment while the infection leads to ROS accumulation and triggers oxidative stress. d HBV promotes angiogenesis in HCC by increasing HIF-1α, HMGB1, and VEGF expression, and activates MAPK pathways to facilitate metastasis. e HBx protein upregulates p65 and HK2, downregulates TXNIP to enhance host cell glycolysis. f HCV promotes HCC proliferation by inhibiting EGFR degradation, activating Wnt/β-catenin signaling, inducing c-Myc and cyclin D1 expression, blocking K+ channels, and enhancing the expression of abnormal DNA polymerase. g HCV suppresses IFN signaling, promotes TGF-β1 secretion, and increases inhibitory receptor expression on immune cells, thereby dampening the immune response. h HCV infection enriches inflammatory factors in the TME, contributing to liver fibrosis. i HCV can enhance glycolysis, increase the accumulation of long-chain fatty acids, and interfere with insulin signaling. Blue part: HBV carcinogenic mechanism; Red part: HCV carcinogenic mechanism; Text in virus color: viral components; Black text: host cell components; Direct oncogenesis: a, b (HBV), f (HCV); Indirect oncogenesis: c, d (HBV), g–i (HCV). This figure was created with BioRender.com
Paper: Viral oncogenesis in cancer: from mechanisms to therapeutics. Qing Xiao, et al. Signal Transduct Target Ther. 2025;10(NA). PMC12066790, F4
Pathway figure: Oncogenic mechanisms of HBV and HCV in hepatocellular carcinoma
